L-tryptophan degradation via kynurenine pathway in Caenorhabditis briggsae

Class: Amino-acid degradation

Sub-pathway: L-kynurenine from L-tryptophan
Step 1 of 2: Tryptophan 2,3-dioxygenase, gene tdo-2, UniProt A8X7X9, EC 1.13.11.11
  L-tryptophan + O2 = N-formyl-L-kynurenine [RHEA:24536]
  Cofactors: heme
  Function: Heme-dependent dioxygenase that catalyzes the oxidative cleavage of the L-tryptophan (L-Trp) pyrrole ring and converts L-tryptophan to N-formyl-L-kynurenine. Catalyzes the oxidative cleavage of the indole moiety (By similarity). Involved in regulation of protein homeostasis, longevity and reproducive life span. Specifically regulates proteotoxicity due to age-related aggregation of proteins like alpha-synuclein, via its effects on tryptophan metabolism (By similarity).
  Evidence for the pathway: by sequence model
